Organism: Azotobacter vinelandii (strain DJ / ATCC BAA-1303)

Member: Glycerol-3-phosphate acyltransferase, gene plsY (Avin_46960), UniProt C1DIY2, EC 2.3.1.275
  an acyl phosphate + sn-glycerol 3-phosphate = a 1-acyl-sn-glycero-3-phosphate + phosphate [RHEA:34075]
  Location: Cell inner membrane; Multi-pass membrane protein
  Evidence for the pathway: by sequence model

Pathway: phospholipid metabolism (lipid metabolism) in Azotobacter vinelandii (strain DJ / ATCC BAA-1303).
